Kinetic measurements of one enzymatic reaction
Solanum tuberosum: starch synthase (EC 2.4.1.21), WAXY (Q00775). Source: Specificity of starch synthase isoforms from potato (PMID 10583366).
  - forward direction; tissue tuber; rate law Michaelis-Menten; recombinant; pH 8.5, 25 °C; Km(Amylopectin) 10 ± 1 mg/ml, Vmax 9.833e-06 ± 5e-07 mol s^-1 g^-1, concentration(Amylopectin) 0 to 25 mg/ml, concentration(ADP alpha-D-glucoside) 0.001 M
  - forward direction; tissue tuber; rate law Ternary Complex Mechanism; recombinant; pH 8.5, 25 °C; Km(ADP alpha-D-glucoside) 0.0011 ± 0.0002 M, Km(ADP alpha-D-glucoside) 0.0013 ± 0.0001 M, Vmax 8e-06 ± 1.667e-07 mol s^-1 g^-1, Vmax 3.333e-05 ± 3.333e-07 mol s^-1 g^-1, specific enz. activity 1.783e-05 ± 2.667e-06 mol s^-1 g^-1, concentration(Amylopectin) 5 to 50 mg/ml, specific enz. activity 3.167e-06 ± 3.333e-07 mol s^-1 g^-1, concentration(ADP alpha-D-glucoside) 0 to 0.002 M
  - forward direction; tissue tuber; activated by Citrate
Solanum tuberosum: starch synthase (EC 2.4.1.21), SS2 (Q43847). Source: Specificity of starch synthase isoforms from potato (PMID 10583366).
  - forward direction; tissue tuber; rate law Michaelis-Menten; recombinant; pH 8.5, 25 °C; concentration(Amylopectin) 0 to 52.5 mg/ml, concentration(ADP alpha-D-glucoside) 0.001 M, Vmax 0.0001167 ± 5e-06 mol s^-1 g^-1, Km(Amylopectin) 0.79 ± 0.05 mg/ml
  - forward direction; tissue tuber; rate law Michaelis-Menten; recombinant; pH 8.5, 25 °C; Vmax 0.000125 ± 5e-06 mol s^-1 g^-1, concentration(ADP alpha-D-glucoside) 0 to 0.0008 M, concentration(Amylopectin) 5 mg/ml, Km(ADP alpha-D-glucoside) 7e-05 ± 2e-05 M, specific enz. activity 0.0001067 ± 9.167e-06 mol s^-1 g^-1
  - forward direction; tissue tuber; rate law Michaelis-Menten; recombinant; pH 8.5, 25 °C; Km(ADP alpha-D-glucoside) 7e-05 ± 3e-05 M, concentration(Amylopectin) 50 mg/ml, specific enz. activity 0.0001137 ± 1.75e-05 mol s^-1 g^-1, concentration(ADP alpha-D-glucoside) 0 to 0.0008 M, Vmax 0.0001333 ± 3.333e-06 mol s^-1 g^-1
  - forward direction; tissue tuber; activated by Citrate
Zea mays: starch synthase (EC 2.4.1.21). Source: The citrate-stimulated starch synthase of starchy maize kernels: purification and properties (PMID 6449907).
  - forward direction; tissue kernel; rate law Michaelis-Menten; pH 8.5, 37 °C; concentration(Amylopectin) 0.05 to 0.3 mg/ml, Km(Amylopectin) 0.16 mg/ml
Zea mays: starch synthase (EC 2.4.1.21), Ss1 (O49064). Source: Purification and characterization of soluble starch synthases from maize endosperm (PMID 10620332).
  - forward direction; tissue endosperm; activated by Citrate; rate law Michaelis-Menten; pH 8, 37 °C; concentration(Citrate) 0.5 M, Km(ADP alpha-D-glucoside) 0.00011 ± 1e-05 M, concentration(Amylopectin) 10 mg/ml, Vmax 5.417e-05 ± 1e-06 mol s^-1 g^-1, concentration(ADP alpha-D-glucoside) 0 to 0.002 M
  - forward direction; tissue endosperm; rate law Michaelis-Menten; pH 8, 37 °C; Km(ADP alpha-D-glucoside) 5.3e-05 ± 1.5e-05 M, concentration(Amylopectin) 10 mg/ml, concentration(ADP alpha-D-glucoside) 0 to 0.002 M, Vmax 1.967e-05 ± 1.333e-06 mol s^-1 g^-1
  - forward direction; tissue endosperm; activated by Citrate; pH 8, 37 °C; Km(ADP alpha-D-glucoside) 0.008 ± 0.005 mg/ml, concentration(Citrate) 0.5 M, concentration(ADP alpha-D-glucoside) 0.004 M, concentration(Amylopectin) 0 to 10 mg/ml, Vmax 4.1e-05 ± 2.167e-06 mol s^-1 g^-1
  - forward direction; tissue endosperm; pH 8, 37 °C; concentration(ADP alpha-D-glucoside) 0.004 M, Km(ADP alpha-D-glucoside) 0.13 ± 0.02 mg/ml, concentration(Amylopectin) 0 to 10 mg/ml, Vmax 2.033e-05 ± 1.333e-06 mol s^-1 g^-1
Zea mays: starch synthase (EC 2.4.1.21), dull1 (O64923). Source: Purification and characterization of soluble starch synthases from maize endosperm (PMID 10620332).
  - forward direction; tissue endosperm; activated by Citrate; rate law Michaelis-Menten; pH 8, 37 °C; concentration(Amylopectin) 10 mg/ml, Vmax 0.000162 ± 4.333e-06 mol s^-1 g^-1, Km(ADP alpha-D-glucoside) 0.0003 ± 3e-05 M, concentration(ADP alpha-D-glucoside) 0 to 0.004 M, concentration(Citrate) 0.5 M
  - forward direction; tissue endosperm; rate law Michaelis-Menten; pH 8, 37 °C; Km(ADP alpha-D-glucoside) 0.00025 ± 3e-05 M, concentration(Amylopectin) 10 mg/ml, Vmax 0.0001135 ± 4.333e-06 mol s^-1 g^-1, concentration(ADP alpha-D-glucoside) 0 to 0.004 M
  - forward direction; tissue endosperm; activated by Citrate; pH 8, 37 °C; concentration(Citrate) 0.5 M, Vmax 0.0002117 ± 1.333e-05 mol s^-1 g^-1, concentration(ADP alpha-D-glucoside) 0.004 M, Km(Amylopectin) 0.4 ± 0.06 mg/ml, concentration(Amylopectin) 0 to 10 mg/ml
  - forward direction; tissue endosperm; pH 8, 37 °C; Km(Amylopectin) 1.04 ± 0.18 mg/ml, Vmax 0.0001933 ± 2.167e-05 mol s^-1 g^-1, concentration(ADP alpha-D-glucoside) 0.004 M, concentration(Amylopectin) 0 to 10 mg/ml

Reaction: Amylopectin + ADP alpha-D-glucoside <-> ADP + Amylopectin (SABIO-RK)